Hydroxyindole
KEGG compound C02040
Also called: 4-Hydroxyindole

Properties:
Formula: C8H7NO
Exact mass: 133.0528
Mol weight: 133.1473

Cross-references:
CAS: 2380-94-1
PubChem: 5131
NIKKAJI: J26.871B
